2,3-diacetamido-2,3-dideoxy-beta-D-uronateglucosyl-(1->3)-N-acetyl-alpha-D-glucosaminyl-(C55 omega-saturated dolichyl phosphate) (cpd35995) in ModelSEED biochemistry

formula C73H120N3O15P, charge -2, mass 1310.736; SMILES CC(=O)N[C@H]1[C@H](O[C@H]2[C@H](O)[C@@H](CO)O[C@H](OP(=O)([O-])OCCC(C)CC/C=C(/C)CC/C=C(/C)CC/C=C(/C)CC/C=C(/C)CC/C=C(/C)CC/C=C(/C)CC/C=C(/C)CC/C=C(\C)CC/C=C(\C)CCCC(C)C)[C@@H]2NC(C)=O)O[C@H](C(=O)[O-])[C@@H](O)[C@@H]1NC(C)=O; InChIKey KJSBFOQQOUNHAJ-QIHRWRMLSA-L

MetaCyc CPD-17860

Formed in:
- UDP-2,3-diacetamido-2,3-dideoxy-alpha-D-glucuronate + N-acetyl-alpha-D-glucosaminyl-(C55 omega-saturated dolichyl phosphate) <=> UDP + H+ + 2,3-diacetamido-2,3-dideoxy-beta-D-uronateglucosyl-(1->3)-N-acetyl-alpha-D-glucosaminyl-(C55 omega-saturated dolichyl phosphate) (rxn41972, EC 2.4.1.335)
Consumed in:
- GDP-2-acetamido-2-deoxy-beta-mannuronate + 2,3-diacetamido-2,3-dideoxy-beta-D-uronateglucosyl-(1->3)-N-acetyl-alpha-D-glucosaminyl-(C55 omega-saturated dolichyl phosphate) <=> GDP + H+ + 2-acetamido-2-deoxy-beta-uronatemannosyl-(beta1->4)-2,3-diacetamido-2,3-dideoxy-beta-D-uronateglucosyl-(1->3)-N-acetyl-alpha-D-glucosaminyl-(C55 omega-saturated dolichyl phosphate) (rxn45675)